Reaction: O2 + 6-Deoxyerythronolide B <-> Erythronolide B (SABIO-RK)
Pathways: Biosynthesis of 12-, 14- and 16-membered macrolides; Biosynthesis of secondary metabolites; Metabolic pathways
KEGG Reaction: R05270